Pathway: isopentenyl diphosphate biosynthesis via DXP pathway
Organism: Verminephrobacter eiseniae (strain EF01-2)

Class: Isoprenoid biosynthesis

Sub-pathway: isopentenyl diphosphate from 1-deoxy-D-xylulose 5-phosphate
Step 3 of 6: 4-diphosphocytidyl-2-C-methyl-D-erythritol kinase, gene ispE (Veis_0952), UniProt A1WGH3, EC 2.7.1.148
  4-CDP-2-C-methyl-D-erythritol + ATP = 4-CDP-2-C-methyl-D-erythritol 2-phosphate + ADP + H(+) [RHEA:18437]
  Function: Catalyzes the phosphorylation of the position 2 hydroxy group of 4-diphosphocytidyl-2C-methyl-D-erythritol.
  Evidence for the pathway: by sequence model
Step 4 of 6: 2-C-methyl-D-erythritol 2,4-cyclodiphosphate synthase, gene ispF (Veis_4361), UniProt A1WR07, EC 4.6.1.12
  4-CDP-2-C-methyl-D-erythritol 2-phosphate = 2-C-methyl-D-erythritol 2,4-cyclic diphosphate + CMP [RHEA:23864]
  Cofactors: a divalent metal cation
  Evidence for the pathway: by sequence model
